Equation: allyl alcohol + NADP(+) = acrolein + NADPH + H(+)
Left side:
- allyl alcohol: CHEBI:16605; formula C3H6O, charge 0; SMILES C=CCO
- NADP(+) [NADP(3−)]: CHEBI:58349; formula C21H25N7O17P3, charge -3; SMILES NC(=O)c1ccc[n+]([C@@H]2O[C@H](COP(=O)([O-])OP(=O)([O-])OC[C@H]3O[C@@H](n4cnc5c(N)ncnc54)[C@H](OP(=O)([O-])[O-])[C@@H]3O)[C@@H](O)[C@H]2O)c1
Right side:
- acrolein: CHEBI:15368; formula C3H4O, charge 0; SMILES C=CC=O
- NADPH [NADPH(4−)]: CHEBI:57783; formula C21H26N7O17P3, charge -4; SMILES NC(=O)C1=CN([C@@H]2O[C@H](COP(=O)([O-])OP(=O)([O-])OC[C@H]3O[C@@H](n4cnc5c(N)ncnc54)[C@H](OP(=O)([O-])[O-])[C@@H]3O)[C@@H](O)[C@H]2O)C=CC1
- H(+) [hydron]: CHEBI:15378; formula H, charge 1; SMILES [H+]
Reaction SMILES (left to right): C=CCO.NC(=O)C1=CC=C[N+]([C@@H]2O[C@H](COP(=O)([O-])OP(=O)([O-])OC[C@H]3O[C@@H](N4C=NC5=C4N=CN=C5N)[C@H](OP(=O)([O-])[O-])[C@@H]3O)[C@@H](O)[C@H]2O)=C1>>[H]C(=C)C([H])=O.NC(=O)C1=CN([C@@H]2O[C@H](COP(=O)([O-])OP(=O)([O-])OC[C@H]3O[C@@H](N4C=NC5=C4N=CN=C5N)[C@H](OP(=O)([O-])[O-])[C@@H]3O)[C@@H](O)[C@H]2O)C=CC1.[H+]
Status: approved, chemically balanced.
Specific form of: a primary alcohol + NADP(+) = an aldehyde + NADPH + H(+) (RHEA:15937)

Enzymes curated in Swiss-Prot (19 proteins, 12 organisms):
- Arabidopsis thaliana (Mouse-ear cress): AKR4C9 (Q0PGJ6; physiological direction right-to-left; experimental; PMID:21169366)
- Escherichia coli (strain K12): yqhD (Q46856; experimental; PMID:18211903)
- Homo sapiens (Human): AKR1B15 (C9JRZ8; experimental; PMID:26222439); AKR1B10 (O60218; physiological direction right-to-left; experimental; PMID:19563777); AKR1A1 (P14550; experimental; PMID:10510318); AKR1B1 (P15121; experimental; PMID:10510318, PMID:21329684)
- Rattus norvegicus (Rat): Akr1b1 (P07943; by similarity); Akr1a1 (P51635; experimental; PMID:25152401)
- Bos taurus (Bovine): AKR1B1 (P16116; by similarity); AKR1A1 (Q3ZCJ2; by similarity)
- Cricetulus griseus (Chinese hamster) (Cricetulus barabensis griseus): AKR1A1 (O70473; by similarity)
- Drosophila melanogaster (Fruit fly): Ar1 (M9PF61; by similarity)
- Mus musculus (Mouse): Akr1b1 (P45376; by similarity); Akr1a1 (Q9JII6; by similarity)
- Oryctolagus cuniculus (Rabbit): AKR1B1 (P15122; by similarity)
- Pongo abelii (Sumatran orangutan) (Pongo pygmaeus abelii): AKR1A1 (Q5R5D5; by similarity)
- Saccharomyces cerevisiae (strain ATCC 204508 / S288c) (Baker's yeast): ADH1 (P00330; physiological direction left-to-right; curator inference; PMID:6985717)
- Sus scrofa (Pig): AKR1A1 (P50578; by similarity); AKR1B1 (P80276; by similarity)

Literature: PMID:21169366

Enzyme classification: EC 1.1.1.54, allyl-alcohol dehydrogenase
Gene Ontology function: GO:0047655 allyl-alcohol dehydrogenase activity
Cross-references: MetaCyc ALLYL-ALCOHOL-DEHYDROGENASE-RXN; KEGG R03572
Comment: Reaction catalyzed by AKR (alcohol deshydrogenase) Published in: Otsuka, K. Triphosphopyridine nucleotide-allyl and -ethyl alcohol dehydrogenases from Escherichia coli. J. Gen. Appl. Microbiol. 4 (1958) 211–215
Rhea entry RHEA:12168.
